# CASP8-associated protein 2
KEGG ortholog K25593
Symbol: CASP8AP2

## Functional classification
KEGG Orthology (KO) > Brite Hierarchies > Protein families: genetic information processing > Messenger RNA biogenesis
Messenger RNA biogenesis > Eukaryotic type > mRNA processing factors > 3' end processing > U7-dependent histone pre-mRNA processing factors

## Genes in model organisms
Homo sapiens (human): CASP8AP2
Mus musculus (house mouse): Casp8ap2
Drosophila melanogaster (fruit fly): FLASH
Rattus norvegicus (rat): Casp8ap2
Danio rerio (zebrafish): casp8ap2

## Cross-references
GO: 0005123 0008656 0032184

## References
Koonin EV et al. Apoptosis. Searching for FLASH domains. Nature 401:662; discussion 662-3 (1999) doi:10.1038/44317
